Organism: Homo sapiens
Source: TRRUST v2
Content: regulatory links found by sentence-based text mining and checked by hand

Activated targets (1):
- LHCGR (luteinizing hormone/choriogonadotropin receptor): PMID 11682620

Targets, direction not stated (1):
- OXT (oxytocin/neurophysin I prepropeptide): PMID 17054912

Transcription factor: NR2C2 (nuclear receptor subfamily 2 group C member 2)
